8 reactions in ModelSEED biochemistry, ordered through shared intermediates.

1. Octopamine => NH3 + 4-Hydroxyphenylacetaldehyde
  1-(4-hydroxyphenyl)-2-aminoethanol hydro-lyase [deaminating; (4-hydroxyphenyl)acetaldehyde-forming], rxn02411; EC 4.2.1.87; dG'0 -4.6 +/- 0.5 kcal/mol (eQuilibrator)
2. H2O + NAD + 4-Hydroxyphenylacetaldehyde => NADH + 2 H+ + 4-Hydroxyphenylacetate
  4-Hydroxyphenylacetaldehyde:NAD+ oxidoreductase, rxn01943; EC 1.2.1.29, 1.2.1.5, 1.2.1.53; dG'0 -8.6 +/- 0.4 kcal/mol (eQuilibrator)
3. O2 + 4-Hydroxyphenylacetate + FADH2 => H2O + FAD + Homoprotocatechuate
  4 HPA 3-hydroxylase, rxn24966; EC 1.14.14.9
4. H2O + O2 + Dopamine => NH3 + H2O2 + Protocatechuatealdehyde
  4-(2-Aminoethyl)-1,2-benzenediol:oxygen oxidoreductase(deaminating)(flavin-containing), rxn02993; EC 1.4.3.21, 1.4.3.4, 1.4.3.6, 1.4.9.2, 1.4.99.4
5. H2O + NAD + Protocatechuatealdehyde => NADH + 2 H+ + Homoprotocatechuate
  3,4-Dihydroxyphenylacetaldehyde:NAD+ oxidoreductase, rxn02364; EC 1.2.1.29, 1.2.1.3, 1.2.1.5; dG'0 -8.6 +/- 0.4 kcal/mol (eQuilibrator)
6. (-)-Sympatol => Methanamine + 4-Hydroxyphenylacetaldehyde
  1-(4-Hydroxyphenyl)-2-(methylamino)ethanol hydro-lyase, rxn15403; EC 4.2.1.88
7. Tyramine => 4-Hydroxyphenylacetaldehyde
  RXN-5821.c, rxn24117
8. H2O + Tyramine + Acceptor <=> NH3 + 4-Hydroxyphenylacetaldehyde + Donor-H2
  tyramine dehydrogenase, rxn42786; EC 1.4.99.-

The MetaCyc pathway above is aromatic biogenic amine degradation (bacteria).
Classes: Amine and Polyamine Degradation; Degradation/Utilization/Assimilation